# Heterotrimeric G protein complex (GNAI1, GNB5, GNG2)

Organism: Homo sapiens
Source: CORUM
Cell line: Sf9 cells
Purification: coimmunoprecipitation
Reference: PMID 25733868

Subunits (3):
- GNAI1 (G protein subunit alpha i1): Guanine nucleotide-binding protein G(i) subunit alpha-1
- GNB5 (G protein subunit beta 5): Guanine nucleotide-binding protein subunit beta-5
- GNG2 (G protein subunit gamma 2): Guanine nucleotide-binding protein G(I)/G(S)/G(O) subunit gamma-2

Synonyms: GNAI1-GNB5-GNG2 complex; G protein alpha-beta-gamma trimer; G-protein alphai1-beta5-gamma2
Functions: heterotrimeric G-protein complex; signal transduction; regulation of G protein-coupled receptor signaling pathway
